Organism: Clostridium botulinum (strain Langeland / NCTC 10281 / Type F)

Regulator: Arginine repressor, gene argR (CLI_1942), UniProt A7GEJ0
  Location: Cytoplasm
  Function: Regulates arginine biosynthesis genes.

Sub-pathway: carbamoyl phosphate from bicarbonate
Step 1 of 1: Carbamoyl phosphate synthase large chain, gene carB (CLI_1839), UniProt A7GE89, EC 6.3.4.16, 6.3.5.5
  hydrogencarbonate + L-glutamine + 2 ATP + H2O = carbamoyl phosphate + L-glutamate + 2 ADP + phosphate + 2 H(+) [RHEA:18633]
  hydrogencarbonate + NH4(+) + 2 ATP = carbamoyl phosphate + 2 ADP + phosphate + 2 H(+) [RHEA:18029]
  Cofactors: Mg(2+), Mn(2+)
  Function: Large subunit of the glutamine-dependent carbamoyl phosphate synthetase (CPSase). CPSase catalyzes the formation of carbamoyl phosphate from the ammonia moiety of glutamine, carbonate, and phosphate donated by ATP, constituting the first step of 2 biosynthetic pathways, one leading to arginine and/or urea and the other to pyrimidine nucleotides. The large subunit (synthetase) binds the substrates ammonia (free or transferred from glutamine from the small subunit), hydrogencarbonate and ATP and carries out an ATP-coupled ligase reaction, activating hydrogencarbonate by forming carboxy phosphate which reacts with ammonia to form carbamoyl phosphate.
  Evidence for the pathway: by sequence model

Sub-pathway: L-arginine from L-ornithine and carbamoyl phosphate
Step 2 of 3: Argininosuccinate synthase, gene argG (CLI_2736), UniProt A7GGQ9, EC 6.3.4.5
  L-citrulline + L-aspartate + ATP = 2-(N(omega)-L-arginino)succinate + AMP + diphosphate + H(+) [RHEA:10932]
  Location: Cytoplasm
  Evidence for the pathway: by sequence model
Step 3 of 3: Argininosuccinate lyase, gene argH (CLI_2735), UniProt A7GGQ8, EC 4.3.2.1
  2-(N(omega)-L-arginino)succinate = fumarate + L-arginine [RHEA:24020]
  Location: Cytoplasm
  Evidence for the pathway: by sequence model

Pathway: L-arginine biosynthesis (amino-acid biosynthesis) in Clostridium botulinum (strain Langeland / NCTC 10281 / Type F).
